MNXR132506: dihydrolipoyl dehydrogenase

Reaction: NADH (MNXM10) + Oxidized N-alpha-(D-1,2-dithiolane-3-pentanoyl)-N-[Tris(hydroxymethyl)methyl] butanamide (MNXM168751) = N-gamma-(D-1,2-dithiolane-3-pentanoyl)-N-[Tris(hydroxymethyl)methyl] butanamide (MNXM168562) + NAD(+) (MNXM8)
Not balanced or not checked.
EC numbers: 1.8.1.4 (dihydrolipoyl dehydrogenase)

The same reaction in each source database:
- SABIO-RK 13968: NAD+ + N-gamma-(D-1,2-dithiolane-3-pentanoyl)-N-[Tris(hydroxymethyl)methyl] butanamide = NADH + H+ + Oxidized N-alpha-(D-1,2-dithiolane-3-pentanoyl)-N-[Tris(hydroxymethyl)methyl] butanamide
